Synthesis and metabolism of glutathione and its regulation by the circadian system
Aging alters circadian regulation of redox in Drosophila. Vladimir I. Klichko, et al. Front Genet. 2015;6:83. PMC4353305, FIGURE 6

Synthesis and metabolism of glutathione and its regulation by the circadian system. GSH synthesis occurs via two sequential reactions: (i) ligation of l-glutamate and l-cysteine is catalyzed by the activity of GCL, and (ii) the addition of glycine to γ-glutamylcysteine by the activity of glutathione synthetase. GCL is a heterodimer composed of a catalytic subunit (GCLc) and a modulatory subunit (GCLm). Degradation of GSH involves cleavage by trans-peptidase, followed by the cleavage of cysteinyl-glycine by a dipeptidase, forming Cys-Gly and cysteine respectively. Cysteine is supplied via trans-sulfuration pathway and as a product of GSH degradation. GSH is oxidized by H2O2 to its disulphide, GSSG. Methionine is the precursor for cysteine synthesis, in which homocysteine is an intermediate. GSH is also used for detoxification in reactions catalyzed by GSTs, which expression is also rhythmic (). A clock image denotes genes regulated by the circadian clocks. Cycling components of the glutathione synthesis and utilization systems are shown in gray.

Possible Drosophila melanogaster genes, matched automatically to the figure's text: Gclc, Gclm, Cys, gcl, gs
